Organism: Campylobacter jejuni (strain RM1221)

Sub-pathway: L-isoleucine from 2-oxobutanoate
Step 2 of 4: Ketol-acid reductoisomerase (NADP(+)), gene ilvC (CJE0735), UniProt Q5HVD9, EC 1.1.1.86
  (2R)-2,3-dihydroxy-3-methylbutanoate + NADP(+) = (2S)-2-acetolactate + NADPH + H(+) [RHEA:22068]
  (2R,3R)-2,3-dihydroxy-3-methylpentanoate + NADP(+) = (S)-2-ethyl-2-hydroxy-3-oxobutanoate + NADPH + H(+) [RHEA:13493]
  Cofactors: Mg(2+)
  Evidence for the pathway: by sequence model
Step 3 of 4: Dihydroxy-acid dehydratase, gene ilvD (CJE0012), UniProt Q5HXE4, EC 4.2.1.9
  (2R)-2,3-dihydroxy-3-methylbutanoate => 3-methyl-2-oxobutanoate + H2O [RHEA:24809]
  (2R,3R)-2,3-dihydroxy-3-methylpentanoate => (S)-3-methyl-2-oxopentanoate + H2O [RHEA:27694]
  Cofactors: [2Fe-2S] cluster, Mg(2+)
  Function: Functions in the biosynthesis of branched-chain amino acids. Catalyzes the dehydration of (2R,3R)-2,3-dihydroxy-3-methylpentanoate (2,3-dihydroxy-3-methylvalerate) into 2-oxo-3-methylpentanoate (2-oxo-3-methylvalerate) and of (2R)-2,3-dihydroxy-3-methylbutanoate (2,3-dihydroxyisovalerate) into 2-oxo-3-methylbutanoate (2-oxoisovalerate), the penultimate precursor to L-isoleucine and L-valine, respectively.
  Evidence for the pathway: by sequence model

Pathway: L-isoleucine biosynthesis (amino-acid biosynthesis) in Campylobacter jejuni (strain RM1221).
